Organism: Homo sapiens

Regulation collected from pathway and interaction resources:
1. HCK (Tyrosine-protein kinase HCK) acts on [this gene product] [HPRD, PhosphoPoint, SPIKE; PMID 12029088, 17145710]
2. AR (Androgen receptor) regulates transcription of [this gene product] [HTRIdb; PMID 20610535]
3. FOXP3 (Forkhead box protein P3) regulates transcription of [this gene product] [HTRIdb; PMID 20554955]
4. Binding partners, no direction known: MPP3 [HPRD, SPIKE; PMID 16169070]; NOL12 [HPRD, SPIKE; PMID 16169070, 17145710]; SF3B1 [HINT, HPRD; PMID 21981285, 27720643, 28781166, 29360106, 29361316, 29491137, 29656923, 30315277, 30975767, 32494006, 33243851, 33509932, 34301950, 34822310, 35271311, 36797247, 37165190, 38196034, 38484052, 38658629, 38778104, 10490618, 11406595, 12234937]; WBP4 [DOMINO, SPIKE; PMID 16055720]; WWOX [DOMINO, SPIKE; PMID 16055720]; YWHAG [DOMINO, HINT, HPRD, IntAct, SPIKE; PMID 15324660, 17353931, 29100370, 17145710]

Intercellular roles and location: intracellular

Target: SF3B3
Identifier: Q15393
Protein name: Splicing factor 3B subunit 3